A model for the role of puc in JNK signaling during dorsal closure
puckered encodes a phosphatase that mediates a feedback loop regulating JNK activity during dorsal closure in Drosophila. Enrique Martín-Blanco, et al. Genes Dev. 1998 Feb 15;12(4):557-570. PMC316530, Figure 8

A model for the role of puc in JNK signaling during dorsal closure. Halfway during embryogenesis, in the cells at the leading edge of the epidermis, the hep/bsk pathway becomes activated, probably by Drac. As a consequence, DJun is itself activated and gets involved in the maintenance of dpp and puc expression. Puc will drive its own down regulation through inactivation of bsk, and it will control the level of expression of dorsal closure effectors as dpp. dpp might have two different roles: to induce the cellular events required for dorsal closure in the lateral cells and to participate in the specializations in the dorsal-most cells required for the last steps of closure. In puc mutants, JNK signaling becomes hyperactivated in the leading edge, the dorsal-ward stretching of the lateral cells proceeds normally, but the excess of dpp interferes with proper cell differentiation and affects midline alignment. When puc is ectopically expressed early throughout the epidermis, it blocks signaling through the bsk pathway leading to the disappearance of dpp from the dorsal-most cells and to a failure in dorsal closure. Late Puc overexpression it affects only the cellular differentiation of the leading edge cells.

Possible Homo sapiens genes, matched automatically to the figure's text: TGFB3, ACTG2, TGFB1, TGFB2, ACTA1, ACTG1, ACTB, ACTC1, ACTA2
